MTMR3 (Phosphatidylinositol-3,5-bisphosphate 3-phosphatase MTMR3, Q13615), Homo sapiens
============================================================

Lipid metabolism enzyme curated in SwissLipids (SLP:000001134). Curated reactions: 3.

- 1,2-dihexadecanoyl-sn-glycero-3-phospho-1D-myo-inositol-3-phosphate + H2O => 1,2-dihexadecanoyl-sn-glycero-3-phospho-1D-myo-inositol + phosphate [RHEA:45641]
- 1,2-dihexadecanoyl-sn-glycero-3-phospho-1D-myo-inositol-3,5-bisphosphate + H2O => 1,2-dihexadecanoyl-sn-glycero-3-phospho-1D-myo-inositol-5-phosphate + phosphate [RHEA:45637]
- H2O + 1,2-dioctanoyl-sn-glycero-3-phospho-1D-myo-inositol-3-phosphate => 1,2-dioctanoyl-sn-glycero-3-phospho-1D-myo-inositol + phosphate [RHEA:42329]